Possible Homo sapiens genes, matched automatically to the figure's text: MCU, APAF1, ATP8A2, SLC25A3, REG1A, PTPRU

Caption: Top, increased cytosolic [Ca2+] often takes place in response to apoptotic stimuli in mammalian cells. Mitochondria quickly accumulate Ca2+ via the MCU complex, leading to increased matrix [Ca2+] that, together with increased ROS levels, can favor PTP opening leading to release of proapoptotic factors including cytochrome c. This eventually results in formation of an active Apaf-1 complex leading to procaspase 9 cleavage and initiation of cell death. Bottom, apoptotic stimuli increase cytosolic [Ca2+] in S. cerevisiae. Ca2+ can enter mitochondria through a membrane leak pathway (dashed red arrow) or via an unidentified transporter (denoted with a question mark) and, under conditions of oxidative stress, trigger PTP opening. The resulting matrix swelling and rupture of the OMM may cause release of cytochrome c, which would further stabilize the open state because of decreased respiratory activity and increased ROS production. The ensuing ATP depletion would add to activation of caspase-like pathways (such as Yca1p) in promoting cell death.
Paper: Calcium and reactive oxygen species in regulation of the mitochondrial permeability transition and of programmed cell death in yeast. Michela Carraro, et al. Cell Calcium. ;60(2):102-107. PMC4996716, F1
Pathway figure: Calcium and reactive oxygen species in regulation of the mitochondrial permeability transition and of programmed cell death in yeast
